# ISY1
Organism: Homo sapiens
Identifier: Q9ULR0
Protein name: Pre-mRNA-splicing factor ISY1 homolog

Regulation collected from pathway and interaction resources:
1. ATM (Serine-protein kinase ATM) acts on ISY1 [SPIKE; PMID 17525332]
2. FOXP3 (Forkhead box protein P3) regulates transcription of ISY1 [HTRIdb; PMID 20554955]
3. hsa-miR-1-3p targets the mRNA of ISY1 [miRecords; PMID 15685193]
4. Binding partners, no direction known: AQR [DIP, HINT, IntAct; PMID 25599396, 33961781, 37165190]; DHX8 [HINT, IntAct, Lit-BM-17; PMID 33961781, 22365833, 26186194]; KDM8 [HINT, HuRI; PMID 33961781]; SNRPA1 [DIP, HINT; PMID 25599396, 33961781, 36867703]; XAB2 [HINT, HuRI, IntAct, Lit-BM-17; PMID 29301961, 33007253, 33961781, 36867703, 37165190, 22365833, 32296183]

Intercellular roles and location: intracellular